Receptor: TMEM53
Organism: Homo sapiens
Protein name: Transmembrane protein 53

Ligands in cell-cell communication lists:
- LRRC4C (Leucine-rich repeat-containing protein 4C): listed by Cellinker (via LIANA), NicheNet v2